Possible Homo sapiens genes, matched automatically to the figure's text: EIF2AK3, ATF4, CRK, MAPK14, MAPK1, AIMP2, GRAP2, AHSA1, POLDIP2, MAPK11, MAPK12, MAPK13, H2AX, DDIT3, BAX, PARP1, COL11A2, PARP2, PARP3, PARP4, PARP6, PARP8, PARP9, PARP10, PARP11, PARP12, PARP14, PARP15, PARP16, TNKS, TNKS2, TIPARP

Caption: Graphical overview of the effect of gallic acid on pancreatic cancer cell lines PANC-1 and MIA PaCa-2. Gallic acid induces the generation of ROS within biological systems. These ROS, in turn, initiate the activation of two distinct cellular pathways, the p38 pathway and the ER stress pathway. The activation of these pathways subsequently culminates in the process of apoptosis. The two pathways are intricately interconnected and possess the capacity to be simultaneously modulated. The “P” in red indicated the phosphorylation form.
Paper: Apoptotic Effect of Gallic Acid via Regulation of p-p38 and ER Stress in PANC-1 and MIA PaCa-2 Cells Pancreatic Cancer Cells. Jeong Woo Kim, et al. Int J Mol Sci. 2023 Oct;24(20). PMC10607041, F7
Pathway figure: Graphical overview of the effect of gallic acid on pancreatic cancer cell lines PANC-1 and MIA PaCa-2
